Reaction: NADH (MNXM10) + testosterone (MNXM1363892) + H(+) (MNXM1) = androst-5-en-3beta,17beta-diol (MNXM733638) + NAD(+) (MNXM8)
Mass and charge balanced.
Compounds:
- NADH (MNXM10; chebi:57945), C21H27N7O14P2, charge -2, SMILES NC(=O)C1=CN([C@@H]2O[C@H](COP(=O)([O-])OP(=O)([O-])OC[C@H]3O[C@@H](N4C=NC5=C4N=CN=C5N)[C@H](O)[C@@H]3O)[C@@H](O)[C@H]2O)C=CC1
- testosterone (MNXM1363892; chebi:17347), C19H28O2, charge 0, SMILES C[C@]12CC[C@H]3[C@@H](CCC4=CC(=O)CC[C@@]43C)[C@@H]1CC[C@@H]2O
- H(+) (MNXM1; mnx:PROTON), H, charge 1, SMILES [H+]
- androst-5-en-3beta,17beta-diol (MNXM733638; chebi:2710), C19H30O2, charge 0, SMILES C[C@]12CC[C@H]3[C@@H](CC=C4C[C@@H](O)CC[C@@]43C)[C@@H]1CC[C@@H]2O
- NAD(+) (MNXM8; chebi:57540), C21H26N7O14P2, charge -1, SMILES NC(=O)C1=CC=C[N+]([C@@H]2O[C@H](COP(=O)([O-])OP(=O)([O-])OC[C@H]3O[C@@H](N4C=NC5=C4N=CN=C5N)[C@H](O)[C@@H]3O)[C@@H](O)[C@H]2O)=C1

The same reaction in each source database:
- KEGG: Testosterone + H+ + NADH <=> Androstenediol + NAD+
- ModelSEED: NADH + H+ + Testosterone = NAD + Androstenediol
- VMH: h + Nicotinamide adenine dinucleotide - reduced + testosterone => Nicotinamide adenine dinucleotide + Androst-5-ene-3beta,17beta-diol

Names: testosterone delta5-delat4-isomerase; androst-5-ene-3beta,17beta-diol:NAD+ 3-oxidoreductase; Testosterone delta5-delat4-isomerase; Androst-5-ene-3beta,17beta-diol:NAD+ 3-oxidoreductase; R02499; 3beta-hydroxy-Delta(5)-steroid dehydrogenase; steroid Delta-isomerase
EC numbers: 1.1.1.145 (3beta-hydroxy-Delta(5)-steroid dehydrogenase); 5.3.3.1 (steroid Delta-isomerase)
Source identifiers: KEGG R02499, ModelSEED rxn01809, VMH TDI
MetaNetX MNXR107545
